One subsystem of Goffin2010_L_plantarum_Metabolism (BioModels MODEL1011090000), a genome-scale metabolic model of Lactiplantibacillus plantarum: 2 reactions and 3 genes.

1. adenosylhomocysteine nucleosidase, EC 3.2.2.9
   S Adenosyl L homocysteine + H2O => Adenine + S Ribosyl L homocysteine  (cytosol)
   Genes: lp_2181

2. cystathionine b lyase, EC 4.4.1.8
   L Cystathionine + H2O => L Homocysteine + Ammonium + Pyruvate  (cytosol)
   Genes: lp_0255 or lp_3517

Subsystem: Methionine Metabolism